FUT7 (Alpha-(1,3)-fucosyltransferase 7, Q11130), Homo sapiens
============================================================

Lipid metabolism enzyme curated in SwissLipids (SLP:000001438). Curated reactions: 2.

- alpha-N-acetylneuraminosyl-(2->3)-beta-D-galactosyl-(1->4)-N-acetyl-beta-D-glucosaminyl-(1->3)-beta-D-galactosyl-(1->4)-N-acetyl-beta-D-glucosaminyl-(1->3)-beta-D-galactosyl-(1->4)-beta-D-glucosyl-(11')-ceramide + GDP-beta-L-fucose => H+ + GDP + alpha-N-acetylneuraminosyl-(2->3)-beta-D-galactosyl-(1->4)-[alpha-L-fucosyl-(1->3)]-N-acetyl-beta-D-glucosaminyl-(1->3)-beta-D-galactosyl-(1->4)-N-acetyl-beta-D-glucosaminyl-(1->3)-beta-D-galactosyl-(1->4)-beta-D-glucosyl-(11')-ceramide [RHEA:48357]
- GDP-beta-L-fucose + alpha-N-acetylneuraminosyl-(2->3)-beta-D-galactosyl-(1->4)-N-acetyl-beta-D-glucosaminyl-(1->3)-beta-D-galactosyl-(1->4)-beta-D-glucosyl-(11')-ceramide => H+ + alpha-N-acetylneuraminosyl-(2->3)-beta-D-galactosyl-(1->4)-[alpha-L-fucosyl-(1->3)]-N-acetyl-beta-D-glucosaminyl-(1->3)-beta-D-galactosyl-(1->4)-beta-D-glucosyl-(11')-ceramide + GDP [RHEA:48393]